SynGO synapse annotation of Shank2
Organism: Rattus norvegicus
Type: Gene Ontology causal activity model
Rationale: Fig. 1, in young neurons, overexpressed ProSAP1/Shank2 and ProSAP2/Shank3 increase synapse density, while knockdown by RNAi of ProSAP1/Shank2 and ProSAP2/Shank3 causes a reduction of synapse density. Literal: "When neurons were transfected at DIV 6 and examined at DIV 9 GFP-tagged ProSAP1/Shank2 and ProSAP2/Shank3 efficiently colocalize with the synaptic markers Bassoon and Homer (Figure 1A), while GFP-tagged Shank1 exhibited a limited synaptic localization (Figure 1A). An analysis of synaptic density/unit length of dendrite revealed that GFPtagged ProSAP1/Shank2 and ProSAP2/Shank3 overexpression caused a significant increase in the number of synapses, while GFP-Shank1 overexpression had little effect (Figure 1B). Consistent with a role of these PSD proteins in synapse formation, knockdown of ProSAP/Shank proteins causes a significant reduction in synapse density (Figure 1B; ...)." 23/11/2017 Pim - Shank's is a is a multidomain protein localized to the PSD that is regarded at a scaffold/structural organized of the PSD. - This paper shows that: 1] Shank2 and Shank2 influence synapse formation (Fig.1) 2] Shank2 and Shank2 bind Zn2+. The effect on synapse formation of Shank2 and Shank2 is abolished with overexpression of Zn2+ insensitive mutants (Fig.2). 3] Removal of Zn2+ from neurons caused translocation of Shank2 and Shank2 from PSD to the cytosol. This resulted an increase of the number of synapses that lacked a PSD (Fig.3). 4] Zn2+ depletion causes complete loss of Homer1 (marker protein of PSD) from a subset of synapses (Fig.4).. Experimental description: Cultured hippocampal neurons from rat were used. Literal form M&M: "Hippocampal culture from rat brain The preparation of hippocampal cultures was performed essentially as described by Goslin and Banker (1991), with some modifications as detailed in Dresbach et al (2003). Cell culture experiments of hippocampal primary neurons from rat (embryonic day 18; E18) were performed as described previously (Seidenbecher et al, 1998; Dieterich et al, 2008)." ProSAP/Shank expression constructs were from rat (communication form authors)

Annotated activities:
1. structural constituent of postsynaptic density, enabled by Shank2 [RNAi, cell-based assay, confocal microscopy, electron microscopy, over expression analysis: PMID 21217644]
   occurs in: glutamatergic synapse (part of hippocampal formation) [PMID 21217644]

Gene products: Shank2